Organism: Mus musculus

Receptors in cell-cell communication lists:
- Gabbr1 (Gamma-aminobutyric acid type B receptor subunit 1): listed by CellChatDB v2; GABA-B signalling; non-protein signaling; PMID 32871173, 30541966
- Gabbr2 (Gamma-aminobutyric acid type B receptor subunit 2): listed by CellChatDB v2; GABA-B signalling; non-protein signaling; PMID 32871173, 30541966
- Gabra1+Gabrb2: listed by CellChatDB v2; GABA-A signalling; non-protein signaling; PMID 34417930, 23038269
- Gabra1+Gabrb2+Gabrd: listed by CellChatDB v2; GABA-A signalling; non-protein signaling; PMID 34417930, 23038269
- Gabra1+Gabrb2+Gabrg2: listed by CellChatDB v2; GABA-A signalling; non-protein signaling; PMID 34417930, 23038269
- Gabra1+Gabrb3: listed by CellChatDB v2; GABA-A signalling; non-protein signaling; PMID 34417930, 23038269
- Gabra1+Gabrb3+Gabrg2: listed by CellChatDB v2; GABA-A signalling; non-protein signaling; PMID 34417930, 23038269
- Gabra2+Gabrb3+Gabrg2: listed by CellChatDB v2; GABA-A signalling; non-protein signaling; PMID 34417930, 23038269
- Gabra3+Gabrb3+Gabre: listed by CellChatDB v2; GABA-A signalling; non-protein signaling; PMID 34417930, 23038269
- Gabra3+Gabrb3+Gabrg2: listed by CellChatDB v2; GABA-A signalling; non-protein signaling; PMID 34417930, 23038269
- Gabra3+Gabrb3+Gabrq: listed by CellChatDB v2; GABA-A signalling; non-protein signaling; PMID 34417930, 23038269
- Gabra4+Gabrb2+Gabrd: listed by CellChatDB v2; GABA-A signalling; non-protein signaling; PMID 34417930, 23038269
- Gabra4+Gabrb3+Gabrd: listed by CellChatDB v2; GABA-A signalling; non-protein signaling; PMID 34417930, 23038269
- Gabra4+Gabrb3+Gabrg2: listed by CellChatDB v2; GABA-A signalling; non-protein signaling; PMID 34417930, 23038269
- Gabra5+Gabrb3+Gabrg2: listed by CellChatDB v2; GABA-A signalling; non-protein signaling; PMID 34417930, 23038269
- Gabra6+Gabrb3+Gabrd: listed by CellChatDB v2; GABA-A signalling; non-protein signaling; PMID 34417930, 23038269
- Gabra6+Gabrb3+Gabrg2: listed by CellChatDB v2; GABA-A signalling; non-protein signaling; PMID 34417930, 23038269

Ligand: Slc6a6+Gad2